NUP205: innate immunity interactions
Curated in InnateDB. Organism: Homo sapiens.

- EED physically associates with NUP205 (physical association). anti bait coimmunoprecipitation, epithelial cell, prostate gland, PMID 24457600
- RNF2 (RING1B) physically associates with NUP205 (physical association). anti bait coimmunoprecipitation, epithelial cell, prostate gland, PMID 24457600